Research Progress of Exosomes in Bone Diseases: Mechanism, Diagnosis and Therapy
Research Progress of Exosomes in Bone Diseases: Mechanism, Diagnosis and Therapy. Fanying Meng, et al. Front Bioeng Biotechnol. 2022;10:866627. PMC9039039, F7

(A) Diagram of bone targeting and functional EC-exos (). (B) FLSs-exos carrying miR-486-5p inhibited Tob1 to activate the BMP/Smad signaling pathway, thus enhancing osteoblast proliferation, mineralization, and differentiation, then alleviating RA (). (C) Schematic mechanism of bone healing accelerated by the damaged brain. Damaged neurons released exosomes, which were rich in miR-328a-3p and miR-150-5p. They could target FOXO4 and CBL and thus promoted osteogenesis ().

Candidate Homo sapiens genes, from OCR of the figure and alias matching: PZP, TOB1, CBL, SM2
